Reaction: morin (MNXM62535) + O2 (MNXM735438) = Acceptor (MNXM8975) + 2 H2O (WATER)
Not balanced or not checked.
Compounds:
- morin (MNXM62535; chebi:75092), C15H10O7, charge 0, SMILES O=C1C(O)=C(C2=CC=C(O)C=C2O)OC2=C1C(O)=CC(O)=C2
- O2 (MNXM735438; chebi:15379), O2, charge 0, SMILES O=O
- Acceptor (MNXM8975; keggC:C00028)
- H2O (WATER; mnx:WATER), H2O, charge 0, SMILES [H]O[H]

The same reaction in each source database:
- SABIO-RK: O2 + Morin = 2 H2O + Oxidized donor

Names: laccase
EC numbers: 1.10.3.2 (laccase)
Source identifiers: SABIO-RK 15788
MetaNetX MNXR195172
